# calcidiol,adrenodoxin:oxygen oxidoreductase (24-hydroxylating)
KEGG reaction R09516

[Equation]
Calcidiol + 2 Reduced adrenal ferredoxin + 2 H+ + Oxygen <=> Secalciferol + 2 Oxidized adrenal ferredoxin + H2O

[Compounds]
* H2O (C00001, H2O)
* Oxygen (C00007, O2)
* H+ (C00080, H)
* Reduced adrenal ferredoxin (C00662)
* Oxidized adrenal ferredoxin (C00667)
* Calcidiol (C01561, C27H44O2)
* Secalciferol (C07712, C27H44O3)

[Substrate-product pairs]
* Calcidiol / Secalciferol (RC01223)

[Pathways]
* Steroid biosynthesis (map00100)
* Metabolic pathways (map01100)

[Enzymes]
* vitamin D3 24-hydroxylase (EC 1.14.15.16)

[Orthologs]
* vitamin D3 24-hydroxylase (CYP24A1, K07436): human CYP24A1

[Cross-references]
* RHEA: 24971
